7-cyano-7-deazaguanine biosynthesis in Escherichia coli O6:H1 (strain CFT073 / ATCC 700928 / UPEC)

Class: Purine metabolism

Member: 7-cyano-7-deazaguanine synthase, gene queC (c0560), UniProt Q8FKA4, EC 6.3.4.20
  7-carboxy-7-carbaguanine + NH4(+) + 2 ATP => 7-cyano-7-carbaguanine + 2 AMP + 2 diphosphate + 2 H(+) [RHEA:27982]
  7-carboxy-7-carbaguanine + ATP + H(+) => 7-carboxyadenylyl-7-carbaguanine + diphosphate [RHEA:85175]
  7-carboxyadenylyl-7-carbaguanine + NH4(+) => 7-amido-7-carbaguanine + AMP + 2 H(+) [RHEA:85179]
  7-amido-7-carbaguanine + ATP => 7-iminomethyladenylyl-7-carbaguanine + diphosphate [RHEA:85183]
  7-iminomethyladenylyl-7-carbaguanine => 7-cyano-7-carbaguanine + AMP + H(+) [RHEA:85187]
  Cofactors: Zn(2+)
  Evidence for the pathway: by sequence model
